# CcpC regulon

Organism: Bacillus licheniformis DSM 13
Source: RegPrecise 3
Regulator type: Transcription factor
Regulation mode: repressor
Size: 2 genes in 2 operons
Method: comparative genomics reconstruction; positions are relative to the first gene's start codon

Regulated operons:
Operon ccpC
  Site: ATAAGAAAAACTTAT at -32 (score 5.7)
  ccpC (BLi01628): Transcriptional repressor of citB and citZ, LacI family
Operon citB
  Site: ATAAGTCATTCTTAT at -147 (score 5.5)
  citB (BLi02047): Aconitate hydratase ( EC 4.2.1.3 )

Biological process: Citrate metabolism
Effector: Citrate
Regulator family: LysR
Regulator locus tag: BLi01628
Regulog: CcpC - Bacillales
